Pathway: 7-cyano-7-deazaguanine biosynthesis
Organism: Bacillus pumilus (strain SAFR-032)

Class: Purine metabolism

Member: 7-cyano-7-deazaguanine synthase, gene queC (BPUM_1263), UniProt A8FCH9, EC 6.3.4.20
  7-carboxy-7-carbaguanine + NH4(+) + 2 ATP => 7-cyano-7-carbaguanine + 2 AMP + 2 diphosphate + 2 H(+) [RHEA:27982]
  7-carboxy-7-carbaguanine + ATP + H(+) => 7-carboxyadenylyl-7-carbaguanine + diphosphate [RHEA:85175]
  7-carboxyadenylyl-7-carbaguanine + NH4(+) => 7-amido-7-carbaguanine + AMP + 2 H(+) [RHEA:85179]
  7-amido-7-carbaguanine + ATP => 7-iminomethyladenylyl-7-carbaguanine + diphosphate [RHEA:85183]
  7-iminomethyladenylyl-7-carbaguanine => 7-cyano-7-carbaguanine + AMP + H(+) [RHEA:85187]
  Cofactors: Zn(2+)
  Evidence for the pathway: by sequence model
